Relations of Homo sapiens SSH2 in Comparative Toxicogenomics Database, through Pathway Commons

SSH2 is affected by (-)-epigallocatechin 3-gallate [PMID 22079256]; 17beta-estradiol [PMID 22574217]; 2-palmitoylglycerol [PMID 37199045]; 4,4'-sulfonyldiphenol [PMID 31601247]; FR900359 [PMID 37730182]; aflatoxin B1 [PMID 30157460]; all-trans-retinoic acid [PMID 33167477]; atrazine [PMID 22378314, 25929836]; benzo[a]pyrene [PMID 30157460]; benzo[a]pyrene diol epoxide I [PMID 20382639]; caffeine [PMID 35688186]; coumarin [PMID 35688186]; dexamethasone [PMID 25047013]; dicrotophos [PMID 28302478]; doxorubicin [PMID 29803840]; ethyl methanesulfonate [PMID 23649840]; formaldehyde [PMID 20655997, 23416264, 23649840]; ivermectin [PMID 32959892]; methylmercury chloride [PMID 28001369]; paracetamol [PMID 22230336, 26690555, 33387578]; potassium chromate [PMID 22079256]; sodium arsenite [PMID 28595984, 29319823]; sunitinib [PMID 31533062]; urethane [PMID 28818685]; valproic acid [PMID 29154799].
SSH2 is affected by zoledronic acid [PMID 24714768].